An enzyme

[Reaction]
- CoB + CoM + methanophenazine = CoM-S-S-CoB + dihydromethanophenazine

[Reactions in KEGG]
- Coenzyme M 7-mercaptoheptanoylthreonine-phosphate heterodisulfide + Dihydromethanophenazine <=> Coenzyme B + Coenzyme M + Methanophenazine (R04540)

[Substrates]
- CoB; CoM; methanophenazine

[Products]
- CoM-S-S-CoB; dihydromethanophenazine

[Pathways]
- Methane metabolism (map00680)
- Metabolic pathways (map01100)
- Microbial metabolism in diverse environments (map01120)

Name of this enzyme: dihydromethanophenazine:CoB-CoM heterodisulfide reductase
EC 1.8.98.1
Class: Oxidoreductases > Acting on a sulfur group of donors > With other, known, physiological acceptors
Systematic name: CoB:CoM:methanophenazine oxidoreductase
Also called: hdrDE (gene names); CoB---CoM heterodisulfide reductase (ambiguous); heterodisulfide reductase (ambiguous); coenzyme B:coenzyme M:methanophenazine oxidoreductase

[Comment]
- This enzyme, found in methanogenic archaea that belong to the Methanosarcinales order, regenerates CoM and CoB after the action of EC 2.8.4.1, coenzyme-B sulfoethylthiotransferase. It is a membrane-bound enzyme that contains (per heterodimeric unit) two distinct b-type hemes and two [4Fe-4S] clusters. cf. EC 1.8.7.3, ferredoxin:CoB-CoM heterodisulfide reductase, EC 1.8.98.5, H2:CoB-CoM heterodisulfide,ferredoxin reductase, EC 1.8.98.6, formate:CoB-CoM heterodisulfide,ferredoxin reductase and EC 1.8.98.4, coenzyme F420:CoB-CoM heterodisulfide,ferredoxin reductase.

[Orthologs]
- heterodisulfide reductase subunit E (hdrE, K08265)
- heterodisulfide reductase subunit D (hdrD, K08264)

[History]
- EC 1.8.98.1 created 2003, modified 2017

[References]
- Hedderich R et al. Purification and properties of heterodisulfide reductase from Methanobacterium thermoautotrophicum (strain Marburg). Eur J Biochem 193:255-61 (1990) PMID:2121478
- Abken HJ et al. Isolation and characterization of methanophenazine and function of phenazines in membrane-bound electron transport of Methanosarcina mazei Go1. J Bacteriol 180:2027-32 (1998) PMID:9555882
- Simianu M et al. Purification and properties of the heme- and iron-sulfur-containing heterodisulfide reductase from Methanosarcina thermophila. Biochemistry 37:10027-39 (1998) PMID:9665708
- Murakami E et al. Characterization of the intramolecular electron transfer pathway from 2-hydroxyphenazine to the heterodisulfide reductase from Methanosarcina thermophila. J Biol Chem 276:2432-9 (2001) PMID:11034998
